Possible Homo sapiens genes, matched automatically to the figure's text: DPT, RHOA, RHO

Caption: . Scheme for the proposed mechanisms of deoxypodophyllotoxin (DPT) promoting cytoskeleton remodeling mediated by the LKB1-AMPK signaling pathway.
Paper: Deoxypodophyllotoxin suppresses tumor vasculature in HUVECs by promoting cytoskeleton remodeling through LKB1-AMPK dependent Rho A activation. Yurong Wang, et al. Oncotarget. 2015 Oct 6;6(30):29497-29512. PMC4745742, Figure 8
Pathway figure: Deoxypodophyllotoxin suppresses tumor vasculature in HUVECs by promoting cytoskeleton remodeling through LKB1-AMPK dependent Rho A activation
